MNXR198583: 3 Isopropylmalate 3 methyltransferase

Reaction: S-adenosyl-L-homocysteine (MNXM1102167) + (E)-2-(methoxycarbonylmethyl)but-2-enedioate (MNXM1368170) = S-adenosyl-L-methionine (MNXM1363767) + (2R,3S)-3-isopropylmalate (MNXM741109)
Not balanced or not checked.
Compounds:
- S-adenosyl-L-homocysteine (MNXM1102167; chebi:57856), C14H20N6O5S, charge 0, SMILES NC1=NC=NC2=C1N=CN2[C@@H]1O[C@H](CSCC[C@H]([NH3+])C(=O)[O-])[C@@H](O)[C@H]1O
- (E)-2-(methoxycarbonylmethyl)but-2-enedioate (MNXM1368170; chebi:57469), C7H6O6, charge -2, SMILES COC(=O)C/C(=C\C(=O)[O-])C(=O)[O-]
- S-adenosyl-L-methionine (MNXM1363767; chebi:59789), C15H23N6O5S, charge 1, SMILES C[S+](CC[C@H]([NH3+])C(=O)[O-])C[C@H]1O[C@@H](N2C=NC3=C2N=CN=C3N)[C@H](O)[C@@H]1O
- (2R,3S)-3-isopropylmalate (MNXM741109; chebi:35121), C7H10O5, charge -2, SMILES CC(C)[C@H](C(=O)[O-])[C@@H](O)C(=O)[O-]

The same reaction in each source database:
- BiGG 3IPM3MT (3 Isopropylmalate 3 methyltransferase): S-Adenosyl-L-homocysteine + 3 isopropylmalate methyl ester C8H13O5 = 3-Carboxy-2-hydroxy-4-methylpentanoate + S-Adenosyl-L-methionine
